mannosylglycerate synthase
Rhea reaction RHEA:30639

Enzyme classification: EC 2.4.1.269, mannosylglycerate synthase
Equation: (R)-glycerate + GDP-alpha-D-mannose = (2R)-2-O-(alpha-D-mannosyl)-glycerate + GDP + H(+)
Participants:
- (R)-glycerate [D-glycerate]: CHEBI:16659; formula C3H5O4, charge -1; SMILES O=C([O-])[C@H](O)CO
- GDP-alpha-D-mannose [GDP-α-D-mannose(2−)]: CHEBI:57527; formula C16H23N5O16P2, charge -2; SMILES Nc1nc2c(ncn2[C@@H]2O[C@H](COP(=O)([O-])OP(=O)([O-])O[C@H]3O[C@H](CO)[C@@H](O)[C@H](O)[C@@H]3O)[C@@H](O)[C@H]2O)c(=O)[nH]1
- (2R)-2-O-(alpha-D-mannosyl)-glycerate [2-(α-D-mannosyl)-D-glycerate]: CHEBI:57541; formula C9H15O9, charge -1; SMILES O=C([O-])[C@@H](CO)O[C@H]1O[C@H](CO)[C@@H](O)[C@H](O)[C@@H]1O
- GDP [GDP(3−)]: CHEBI:58189; formula C10H12N5O11P2, charge -3; SMILES Nc1nc2c(ncn2[C@@H]2O[C@H](COP(=O)([O-])OP(=O)([O-])[O-])[C@@H](O)[C@H]2O)c(=O)[nH]1
- H(+) [hydron]: CHEBI:15378; formula H, charge 1; SMILES [H+]
Reaction SMILES (left to right): O=C([O-])[C@H](O)CO.NC1=NC2=C(N=CN2[C@@H]2O[C@H](COP(=O)([O-])OP(=O)([O-])O[C@H]3O[C@H](CO)[C@@H](O)[C@H](O)[C@@H]3O)[C@@H](O)[C@H]2O)C(=O)N1>>O=C([O-])[C@@H](CO)O[C@H]1O[C@H](CO)[C@@H](O)[C@H](O)[C@@H]1O.NC1=NC2=C(N=CN2[C@@H]2O[C@H](COP(=O)([O-])OP(=O)([O-])[O-])[C@@H](O)[C@H]2O)C(=O)N1.[H+]
Status: approved, chemically balanced.
Gene Ontology function: GO:0102921 mannosylglycerate synthase activity
Cross-references: MetaCyc RXN-8849; KEGG R09666

Enzymes curated in Swiss-Prot (2 proteins, 2 organisms):
- Rhodothermus marinus (Rhodothermus obamensis): mgs, Mannosylglycerate synthase (Q9RFR0; experimental; PMID:10585410, PMID:15951819, PMID:21288903)
- Selaginella moellendorffii (Gemmiferous spikemoss) (Kungiselaginella moellendorffii): MGS, Mannosylglycerate synthase (D8S5L4; physiological direction left-to-right; experimental; PMID:23179444)

Literature: PMID:10585410, PMID:21288903, PMID:15951819, PMID:23179444
